Relations of Homo sapiens SLC11A2 in Comparative Toxicogenomics Database, through Pathway Commons
Gene-to-gene relations here were derived automatically, often by joining two papers through a shared chemical. They need not mean that one gene acts on the other.

SLC11A2 catalyses a step that follows the step catalysed by ATOX1 [PMID 26067577, 32278528]; ATP7A [PMID 11350187, 14985339, 15467011, 15923132, 21336677, 23345593 and 5 more]; ATP7B [PMID 16549536, 24368744, 24522273, 26067577, 32278528]; CLDN3 [PMID 23053666, 26067577]; CLDN4 [PMID 23053666, 26067577]; MTHFR [PMID 24583748, 26067577]; SCO1 [PMID 21563821, 26067577]; SCO2 [PMID 21563821, 23345593, 26067577]; SELENBP1 [PMID 23720494, 26067577]; SLC31A1 [PMID 25594011, 26067577, 32278528]; SLC31A2 [PMID 24522273, 26067577]; SMIM1 [PMID 23720494, 26067577].
SLC11A2 catalyses a step that precedes the step catalysed by CP [PMID 10625641, 11431687, 12091366, 12220667, 12388109, 12572680 and 8 more]; FXN [PMID 12220667, 12388109, 16039939, 16841247, 17101455, 22666436 and 1 more]; GCLM [PMID 16961004, 25772431]; IL1A [PMID 2458983, 19306086]; MTF1 [PMID 12388109, 22562489, 26529669, 28904291]; NQO1 [PMID 12220667, 12388109, 16039939, 16841247, 17178108, 22666436 and 1 more].
SLC11A2 changes the state of A1BG [PMID 12388109, 19306086, 22562489, 23896426, 28904291]; A2M [PMID 12388109, 19306086, 22562489, 23896426, 25483413, 28904291]; ABLIM1 [PMID 25483413, 28903495]; ACP1 [PMID 25483413, 28903495]; ADCYAP1R1 [PMID 25483413, 28903495]; ADD1 [PMID 25483413, 28903495]; ADGRB2 [PMID 25483413, 28903495]; ADGRL1 [PMID 25483413, 28903495]; ADRB2 [PMID 11752207, 16567806, 19306086]; AFF4 [PMID 25483413, 28903495]; AFM [PMID 12388109, 22562489, 23896426, 28904291]; AGPAT5 [PMID 25483413, 28903495]; AGT [PMID 12388109, 19306086, 22562489, 23896426, 25483413, 28904291]; AGTPBP1 [PMID 25483413, 28903495]; AHSG [PMID 19306086, 23896426]; AKR1C1 [PMID 25483413, 28903495]; AKR1C2 [PMID 25483413, 28903495]; ALB [PMID 12388109, 17034863, 17274600, 19306086, 22562489, 23896426 and 2 more]; ALCAM [PMID 25483413, 28903495]; ALDOA [PMID 14534351, 19306086]; ALG2 [PMID 18997320, 19306086]; AMBP [PMID 12388109, 19306086, 22562489, 23896426, 28904291]; AMN1 [PMID 25483413, 28903495]; ANK2 [PMID 25483413, 28903495]; ANK3 [PMID 25483413, 28903495].
SLC11A2 changes the state of ANKRD12 [PMID 25483413, 28903495]; ANXA2 [PMID 23896426, 25483413]; AP2A1 [PMID 25483413, 28903495]; AP2B1 [PMID 25483413, 28903495]; APBA2 [PMID 25483413, 28903495]; APCS [PMID 12388109, 19306086, 22562489, 23896426, 25483413, 28904291]; APLP1 [PMID 19306086, 24855651]; APLP2 [PMID 19306086, 24855651, 25483413, 28903495]; APOA1 [PMID 12388109, 19306086, 22562489, 23896426, 25483413, 28904291]; APOA2 [PMID 12388109, 19306086, 22562489, 23896426, 25483413, 28904291]; APOA4 [PMID 12388109, 19306086, 22562489, 23896426, 28904291]; APOB [PMID 12388109, 19306086, 22562489, 23896426, 28904291]; APOE [PMID 12388109, 19306086, 22562489, 23896426, 28904291]; APOL1 [PMID 19306086, 23896426]; APP [PMID 12182891, 12220667, 12388109, 15699049, 15993987, 16039939 and 19 more]; ARG1 [PMID 15248756, 18802628, 23764342]; ARHGAP1 [PMID 25483413, 28903495]; ARHGEF12 [PMID 25483413, 28903495]; ARL1 [PMID 25483413, 28903495]; ARL5A [PMID 25483413, 28903495]; ARMC8 [PMID 25483413, 28903495]; ARNT [PMID 11739637, 19306086]; ASPA [PMID 17027983, 17194761, 19306086]; ATF2 [PMID 25483413, 28903495]; ATP2B4 [PMID 25483413, 28903495].
SLC11A2 changes the state of ATP5F1C [PMID 25483413, 28903495]; ATXN2 [PMID 25483413, 28903495]; ATXN3 [PMID 17300980, 19306086]; AUTS2 [PMID 25483413, 28903495]; AZGP1 [PMID 12388109, 22562489, 23896426, 25483413, 28904291]; B2M [PMID 12388109, 22562489, 22995156, 28904291, 33857584]; B3GALNT1 [PMID 25483413, 28903495]; BACH1 [PMID 20096349, 28645578]; BAG6 [PMID 25483413, 28903495]; BBX [PMID 25483413, 28903495]; BCL2L1 [PMID 10970901, 12388109, 22562489, 28904291]; BCORL1 [PMID 25483413, 28903495]; BDKRB1 [PMID 11880373, 19306086]; BGLAP [PMID 12388109, 22562489, 25483413, 28904291, 31756223]; BID [PMID 10970901, 12388109, 16606632, 19306086, 22562489, 28904291]; BLOC1S6 [PMID 25483413, 28903495]; BTBD10 [PMID 25483413, 28903495]; BTBD8 [PMID 25483413, 28903495]; C1QB [PMID 12388109, 19306086, 22562489, 23896426, 28904291]; C1QC [PMID 12388109, 19306086, 22562489, 23896426, 28904291]; C1R [PMID 12388109, 19306086, 22562489, 23896426, 28904291]; C1S [PMID 12388109, 19306086, 22562489, 23896426, 28904291]; C3 [PMID 12388109, 19306086, 22562489, 23896426, 25483413, 28904291]; C4B [PMID 12388109, 19306086, 22562489, 23896426, 28904291]; C4BPA [PMID 12388109, 19306086, 22562489, 23896426, 28904291].
SLC11A2 changes the state of C4BPB [PMID 19306086, 23896426]; C5 [PMID 12388109, 19306086, 22562489, 23896426, 28904291]; C6 [PMID 19306086, 23896426]; C8A [PMID 19306086, 23896426]; C8B [PMID 19306086, 23896426]; C8G [PMID 12388109, 19306086, 22562489, 23896426, 28904291]; CABYR [PMID 25483413, 28903495]; CACHD1 [PMID 25483413, 28903495]; CADM3 [PMID 25483413, 28903495]; CADPS [PMID 25483413, 28903495]; CALML5 [PMID 12388109, 22562489, 23896426, 25483413, 28904291]; CAMK2D [PMID 25483413, 28903495]; CAMK2G [PMID 25483413, 28903495]; CAMLG [PMID 25483413, 28903495]; CASP12 [PMID 12388109, 19442655, 22562489, 28904291, 37300854]; CASP14 [PMID 23896426, 25483413]; CASP3 [PMID 12220667, 12388109, 16039939, 16472982, 16785314, 16799065 and 39 more]; CASP7 [PMID 12388109, 22562489, 28904291, 37300854]; CASP9 [PMID 12388109, 19306086, 19442655, 22562489, 23764342, 25483413 and 3 more]; CBLB [PMID 25483413, 28903495]; CCND1 [PMID 12388109, 22562489, 24015267, 28904291]; CCNE1 [PMID 12388109, 20839231, 22562489, 28904291]; CCS [PMID 15736924, 19306086]; CCSER2 [PMID 25483413, 28903495]; CD200 [PMID 25483413, 28903495].
SLC11A2 changes the state of CDC16 [PMID 25483413, 28903495]; CDH1 [PMID 12388109, 16844947, 19306086, 22562489, 28904291]; CDK1 [PMID 12388109, 20839231, 22562489, 28904291]; CDKN1A [PMID 12388109, 20839231, 22562489, 28904291]; CEP57 [PMID 25483413, 28903495]; CFB [PMID 12388109, 19306086, 22562489, 23896426, 28904291]; CFH [PMID 12388109, 19306086, 22562489, 23896426, 28904291]; CFI [PMID 12388109, 19306086, 22562489, 23896426, 28904291]; CHD3 [PMID 25483413, 28903495]; CHID1 [PMID 25483413, 28903495]; CHL1 [PMID 25483413, 28903495]; CHMP3 [PMID 25483413, 28903495]; CHST11 [PMID 25483413, 28903495]; CLASP2 [PMID 25483413, 28903495]; CLIP2 [PMID 25483413, 28903495]; CLSTN1 [PMID 25483413, 28903495]; CLTA [PMID 25483413, 28903495]; CLU [PMID 12388109, 19306086, 22562489, 23896426, 28904291]; CMC2 [PMID 25483413, 28903495]; COA8 [PMID 25483413, 28903495]; COX20 [PMID 25483413, 28903495]; CP [PMID 12388109, 15703452, 19306086, 22562489, 23896426, 25483413 and 1 more]; CPN1 [PMID 19306086, 23896426]; CPN2 [PMID 19306086, 23896426]; CRACD [PMID 25483413, 28903495].
SLC11A2 changes the state of CRELD1 [PMID 25483413, 28903495]; CSNK2A1 [PMID 19306086, 22317921]; CSTA [PMID 23896426, 25483413]; CTNNB1 [PMID 16844947, 19306086]; CTNND1 [PMID 25483413, 28903495]; CXCL12 [PMID 12388109, 22562489, 24015267, 28904291]; CXCL8 [PMID 16606632, 19263519, 19306086, 23764342, 30635848]; DAAM1 [PMID 25483413, 28903495]; DAPK1 [PMID 25483413, 28903495]; DCD [PMID 12388109, 19306086, 22562489, 23896426, 25483413, 28904291]; DENND5A [PMID 25483413, 28903495]; DERL1 [PMID 25483413, 28903495]; DGUOK [PMID 25483413, 28903495]; DMAC2 [PMID 25483413, 28903495]; DMD [PMID 25483413, 28903495]; DMTN [PMID 25483413, 28903495]; DNAAF9 [PMID 25483413, 28903495]; DSG1 [PMID 12388109, 22562489, 23896426, 25483413, 28904291]; DSP [PMID 12388109, 19306086, 22562489, 23896426, 25483413, 28904291]; DST [PMID 25483413, 28903495]; EBF3 [PMID 25483413, 28903495]; EEF1A1 [PMID 14534351, 19306086]; EEF1D [PMID 25483413, 28903495]; EGFR [PMID 12388109, 22562489, 28904291, 31468104]; EGLN1 [PMID 12220667, 12388109, 16039939, 16649251, 16841247, 22666436 and 3 more].
SLC11A2 changes the state of EHBP1 [PMID 25483413, 28903495]; ELAVL2 [PMID 25483413, 28903495]; ELOC [PMID 25483413, 28903495]; ENO1 [PMID 14534351, 19306086]; EPAS1 [PMID 12388109, 22562489, 28904291, 35504338]; EPB41 [PMID 25483413, 28903495]; EPB41L3 [PMID 25483413, 28903495]; EPO [PMID 10866824, 12388109, 22562489, 28904291]; EPS15L1 [PMID 25483413, 28903495]; ESR1 [PMID 10770491, 11751618, 12388109, 14640689, 19306086, 21829690 and 3 more]; EXOC7 [PMID 25483413, 28903495]; F11 [PMID 12388109, 22562489, 23896426, 28904291]; F12 [PMID 12388109, 19306086, 22562489, 23896426, 28904291]; F13B [PMID 19306086, 23896426]; F2 [PMID 12388109, 19306086, 22562489, 23896426, 25483413, 28904291]; F5 [PMID 12388109, 22562489, 23896426, 28904291]; FABP5 [PMID 23896426, 25483413]; FAM131A [PMID 25483413, 28903495]; FAM171B [PMID 25483413, 28903495]; FAS [PMID 16039944, 25772431]; FCHSD2 [PMID 25483413, 28903495]; FCN3 [PMID 12388109, 19306086, 22562489, 23896426, 28904291]; FEN1 [PMID 12220667, 12388109, 16039939, 16841247, 20622253, 22666436 and 2 more]; FER [PMID 25483413, 28903495]; FGA [PMID 19306086, 23896426].
SLC11A2 changes the state of FGFR1OP2 [PMID 25483413, 28903495]; FHL1 [PMID 25483413, 28903495]; FHOD3 [PMID 25483413, 28903495]; FLNA [PMID 25483413, 28903495]; FLOT2 [PMID 25483413, 28903495]; FLVCR1 [PMID 25483413, 28903495]; FN1 [PMID 12388109, 19306086, 22562489, 23896426, 28904291]; FNBP1L [PMID 25483413, 28903495]; FNTA [PMID 25483413, 28903495]; FOS [PMID 12388109, 22561169, 22562489, 23764342, 24015267, 28904291]; FTH1 [PMID 12220667, 12388109, 16039939, 16841247, 17070541, 22666436 and 2 more]; FTL [PMID 12220667, 12388109, 12644586, 16039939, 16790936, 16841247 and 5 more]; FTMT [PMID 12220667, 12388109, 12644586, 16039939, 16841247, 22666436 and 2 more]; FXN [PMID 12220667, 12388109, 16039939, 16841247, 16911956, 22666436 and 2 more]; G3BP2 [PMID 25483413, 28903495]; GAPDH [PMID 14534351, 19306086, 23896426, 25483413]; GC [PMID 12388109, 22562489, 23896426, 25483413, 28904291]; GCLC [PMID 19306086]; GH1 [PMID 12915731, 19306086]; GLRA1 [PMID 16842826, 19306086]; GMFB [PMID 25483413, 28903495]; GNAS [PMID 25483413, 28903495]; GOLGA4 [PMID 25483413, 28903495]; GPM6B [PMID 25483413, 28903495]; GRIA1 [PMID 25483413, 28903495].
SLC11A2 changes the state of GSK3B [PMID 25483413, 28903495]; GSN [PMID 12388109, 19306086, 22562489, 23896426, 28904291]; GSTA4 [PMID 25483413, 28903495]; GUCY1A1 [PMID 22171090, 23764342]; GUCY1B1 [PMID 22171090, 23764342]; HBA1 [PMID 12220667, 12388109, 16039939, 16841247, 19306086, 22562489 and 5 more]; HBA2 [PMID 12220667, 12388109, 16039939, 16841247, 19306086, 22562489 and 5 more]; HBB [PMID 12388109, 19306086, 22562489, 23896426, 25483413, 28904291]; HBEGF [PMID 12972402, 19306086]; HDAC1 [PMID 16439135, 19306086, 23764342, 34800614]; HDAC3 [PMID 23764342, 34800614]; HDAC4 [PMID 16439135, 19306086]; HDAC8 [PMID 12220667, 12388109, 16039939, 16681389, 16841247, 19306086 and 3 more]; HGSNAT [PMID 25483413, 28903495]; HIF1A [PMID 10866824, 11739637, 12388109, 19306086, 22562489, 28904291 and 1 more]; HIKESHI [PMID 25483413, 28903495]; HMGCS1 [PMID 25483413, 28903495]; HMOX1 [PMID 12388109, 17244614, 19306086, 22562489, 25772431, 28904291]; HNRNPC [PMID 25483413, 28903495]; HNRNPD [PMID 25483413, 28903495]; HNRNPM [PMID 25483413, 28903495]; HNRNPR [PMID 25483413, 28903495]; HP [PMID 12388109, 19306086, 22562489, 23896426, 25483413, 28904291]; HPR [PMID 12388109, 19306086, 22562489, 23896426, 28904291]; HPX [PMID 12388109, 19306086, 22562489, 23896426, 25483413, 28904291].
SLC11A2 changes the state of HRAS [PMID 25483413, 28903495]; HRG [PMID 12388109, 19306086, 22562489, 23896426, 25483413, 28904291]; HRNR [PMID 12388109, 19306086, 22562489, 23896426, 25483413, 28904291]; HSF1 [PMID 12388109, 16460681, 17244614, 19306086, 22562489, 25772431 and 1 more]; HSPA1A [PMID 12388109, 16460681, 17244614, 19306086, 22562489, 25772431 and 1 more]; HSPH1 [PMID 25483413, 28903495]; IARS1 [PMID 25483413, 28903495]; ICAM1 [PMID 16606632, 19306086]; IDH3A [PMID 16737955, 23764342]; IDH3G [PMID 16737955, 23764342]; IDI1 [PMID 25483413, 28903495]; IFNG [PMID 12220667, 12388109, 15799959, 16039939, 16841247, 17150331 and 4 more]; IGF1 [PMID 9648927, 12388109, 19306086, 22562489, 28904291]; IGF1R [PMID 9648927, 12388109, 19306086, 22562489, 28904291]; IGF2 [PMID 9648927, 12388109, 19306086, 22562489, 28904291]; IGF2BP2 [PMID 25483413, 28903495]; IGFALS [PMID 12388109, 19306086, 22562489, 23896426, 28904291]; IGH [PMID 12388109, 19306086, 22562489, 23896426, 25483413, 28904291]; IGHA1 [PMID 12388109, 19306086, 22562489, 23896426, 25483413, 28904291]; IGHG1 [PMID 12388109, 19306086, 22562489, 23896426, 28904291]; IGHG4 [PMID 12388109, 19306086, 22562489, 23896426, 25483413, 28904291]; IGHM [PMID 12388109, 19306086, 22562489, 23896426, 25483413, 28904291]; IGK [PMID 12388109, 19306086, 22562489, 23896426, 28904291]; IGKV1-17 [PMID 19306086, 23896426]; IGKV3-20 [PMID 12388109, 19306086, 22562489, 23896426, 25483413, 28904291].
SLC11A2 changes the state of IGKV3D-15 [PMID 12388109, 19306086, 22562489, 23896426, 25483413, 28904291]; IGL [PMID 12388109, 19306086, 22562489, 23896426, 28904291]; IGLV3-21 [PMID 12388109, 19306086, 22562489, 23896426, 28904291]; IKBKB [PMID 17029595, 19306086]; IL10 [PMID 12388109, 17150331, 19306086, 22562489, 28904291, 36094808]; IL18 [PMID 12388109, 22562489, 28904291, 34510229]; IL1B [PMID 2107032, 8980878, 9368606, 12388109, 19306086, 20600710 and 4 more]; IL2 [PMID 12388109, 22562489, 28904291, 36094808]; IL3 [PMID 1530641, 19306086]; IL4 [PMID 12388109, 22562489, 28904291, 36094808]; IL6 [PMID 12388109, 16606632, 19263519, 19306086, 21172416, 22562489 and 2 more]; IL6ST [PMID 16606632, 19306086]; INIP [PMID 25483413, 28903495]; INPP4A [PMID 25483413, 28903495]; INS [PMID 12388109, 16362452, 16969698, 19306086, 22562489, 23764342 and 2 more]; ISCU [PMID 25483413, 28903495]; ITIH1 [PMID 12388109, 16768462, 19306086, 22562489, 23764342, 23896426 and 1 more]; ITIH2 [PMID 12388109, 16768462, 19306086, 22562489, 23764342, 23896426 and 1 more]; ITIH3 [PMID 19306086, 23896426]; ITIH4 [PMID 12388109, 19306086, 22562489, 23896426, 25483413, 28904291]; JCHAIN [PMID 12388109, 19306086, 22562489, 23896426, 25483413, 28904291]; JUN [PMID 12388109, 22561169, 22562489, 23764342, 24015267, 28904291]; JUP [PMID 12388109, 19306086, 22562489, 23896426, 25483413, 28904291]; KDM1A [PMID 25483413, 28903495]; KHDRBS3 [PMID 25483413, 28903495].
SLC11A2 changes the state of KIAA1191 [PMID 25483413, 28903495]; KIDINS220 [PMID 25483413, 28903495]; KIF21A [PMID 25483413, 28903495]; KIF2A [PMID 25483413, 28903495]; KIF5C [PMID 25483413, 28903495]; KLK3 [PMID 17253189, 19306086]; KLKB1 [PMID 12388109, 19306086, 22562489, 23896426, 28904291]; KMT2E [PMID 25483413, 28903495]; KMT5B [PMID 25483413, 28903495]; KNG1 [PMID 12388109, 19306086, 22562489, 23896426, 25483413, 28904291]; KRT1 [PMID 12388109, 19306086, 22562489, 23896426, 25483413, 28904291]; KRT10 [PMID 12388109, 19306086, 22562489, 23896426, 25483413, 28904291]; KRT14 [PMID 12388109, 19306086, 22562489, 23896426, 25483413, 28904291]; KRT15 [PMID 23896426, 25483413]; KRT16 [PMID 12388109, 19306086, 22562489, 23896426, 25483413, 28904291]; KRT17 [PMID 12388109, 22562489, 23896426, 25483413, 28904291]; KRT2 [PMID 12388109, 19306086, 22562489, 23896426, 25483413, 28904291]; KRT5 [PMID 12388109, 19306086, 22562489, 23896426, 25483413, 28904291]; KRT6A [PMID 12388109, 19306086, 22562489, 23896426, 28904291]; KRT6B [PMID 12388109, 22562489, 23896426, 25483413, 28904291]; KRT6C [PMID 12388109, 22562489, 23896426, 25483413, 28904291]; KRT78 [PMID 12388109, 22562489, 23896426, 28904291]; KRT9 [PMID 12388109, 19306086, 22562489, 23896426, 25483413, 28904291]; KYAT3 [PMID 25483413, 28903495]; LATS1 [PMID 19306086, 35027733].
SLC11A2 changes the state of LATS2 [PMID 19306086, 35027733]; LBP [PMID 12388109, 19306086, 22562489, 23896426, 28904291]; LCORL [PMID 25483413, 28903495]; LHPP [PMID 25483413, 28903495]; LIFR [PMID 25483413, 28903495]; LIMCH1 [PMID 25483413, 28903495]; LRG1 [PMID 12388109, 22562489, 23896426, 28904291]; LRRC27 [PMID 25483413, 28903495]; LRRFIP2 [PMID 25483413, 28903495]; LRRN3 [PMID 25483413, 28903495]; LSS [PMID 25483413, 28903495]; MACIR [PMID 25483413, 28903495]; MAGI1 [PMID 25483413, 28903495]; MAP4 [PMID 25483413, 28903495]; MAP4K4 [PMID 25483413, 28903495]; MARCHF7 [PMID 25483413, 28903495]; MARK3 [PMID 25483413, 28903495]; MARK4 [PMID 25483413, 28903495]; MAST1 [PMID 25483413, 28903495]; MATR3 [PMID 25483413, 28903495]; MAZ [PMID 25483413, 28903495]; MDM2 [PMID 16965791, 19306086]; MDM4 [PMID 16965791, 19306086]; MECP2 [PMID 25483413, 28903495]; MED10 [PMID 25483413, 28903495].
SLC11A2 changes the state of MED31 [PMID 25483413, 28903495]; MEGF8 [PMID 25483413, 28903495]; METTL26 [PMID 25483413, 28903495]; METTL5 [PMID 25483413, 28903495]; MFF [PMID 25483413, 28903495]; MGMT [PMID 12549918, 12974631, 19306086]; MID1 [PMID 16529770, 19306086]; MIR9-1HG [PMID 25483413, 28903495]; MLH1 [PMID 25483413, 28903495]; MME [PMID 25483413, 25673500, 25772431]; MMP2 [PMID 10086886, 12388109, 20096349, 22562489, 28904291, 31468104]; MMP24 [PMID 25483413, 28903495]; MMP3 [PMID 12972402, 19306086]; MMP9 [PMID 12388109, 16606632, 17137715, 19306086, 20049202, 22562489 and 3 more]; MOB4 [PMID 25483413, 28903495]; MRPS11 [PMID 25483413, 28903495]; MRPS18C [PMID 25483413, 28903495]; MSI1 [PMID 25483413, 28903495]; MSL1 [PMID 25483413, 28903495]; MST1 [PMID 12388109, 22562489, 23896426, 28904291]; MT1A [PMID 8924612, 10548558, 12388109, 19306086, 20329713, 22242602 and 2 more]; MT2A [PMID 1459136, 11087412, 12388109, 15698955, 16460681, 17224279 and 4 more]; MT3 [PMID 11087412, 11994011, 12081484, 12220637, 12388109, 12405537 and 12 more]; MTA1 [PMID 25483413, 28903495]; MTDH [PMID 25483413, 28903495].
SLC11A2 changes the state of MTF1 [PMID 1459136, 12388109, 16460681, 19306086, 21883094, 22057392 and 3 more]; MTIF3 [PMID 25483413, 28903495]; MXRA7 [PMID 25483413, 28903495]; MYC [PMID 12388109, 22562489, 24015267, 28904291]; MYL6 [PMID 25483413, 28903495]; NAT1 [PMID 20591428, 25772431]; NCDN [PMID 25483413, 28903495]; NCKAP1 [PMID 25483413, 28903495]; NCOA1 [PMID 25483413, 28903495]; NEDD4L [PMID 25483413, 28903495]; NEIL1 [PMID 12220667, 12388109, 16039939, 16841247, 20622253, 22666436 and 2 more]; NEIL2 [PMID 12220667, 12388109, 16039939, 16841247, 20622253, 22666436 and 2 more]; NENF [PMID 25483413, 28903495]; NEO1 [PMID 25483413, 28903495]; NEPRO [PMID 25483413, 28903495]; NFKBIA [PMID 17029595, 19306086]; NLGN2 [PMID 25483413, 28903495]; NLGN3 [PMID 25483413, 28903495]; NME1 [PMID 14534351, 19306086]; NOVA1 [PMID 25483413, 28903495]; NPR2 [PMID 25483413, 28903495]; NR3C1 [PMID 2298732, 12388109, 22562489, 28904291]; NRCAM [PMID 25483413, 28903495]; NREP [PMID 25483413, 28903495]; NRXN1 [PMID 25483413, 28903495].
SLC11A2 changes the state of NRXN2 [PMID 25483413, 28903495]; NRXN3 [PMID 25483413, 28903495]; NT5C2 [PMID 25483413, 28903495]; NTRK2 [PMID 25483413, 28903495]; OCRL [PMID 25483413, 28903495]; OGG1 [PMID 12388109, 15760895, 22562489, 28904291]; OLA1 [PMID 25483413, 28903495]; ORC4 [PMID 25483413, 28903495]; ORM1 [PMID 12388109, 22562489, 23896426, 25483413, 28904291]; ORM2 [PMID 12388109, 19306086, 22562489, 23896426, 25483413, 28904291]; OS9 [PMID 25483413, 28903495]; OSBPL9 [PMID 25483413, 28903495]; OXR1 [PMID 25483413, 28903495]; P4HB [PMID 14534351, 19306086]; PAFAH1B1 [PMID 25483413, 28903495]; PAPOLA [PMID 25483413, 28903495]; PAQR3 [PMID 25483413, 28903495]; PARK7 [PMID 23792957, 25772431]; PARP1 [PMID 12220667, 12388109, 15966574, 16039939, 16472982, 16785314 and 25 more]; PCM1 [PMID 25483413, 28903495]; PDCD4 [PMID 25483413, 28903495]; PDE9A [PMID 25483413, 28903495]; PDIA3 [PMID 14534351, 19306086]; PGLYRP2 [PMID 14506276, 19306086, 23896426]; PI4KB [PMID 25483413, 28903495].
SLC11A2 changes the state of PIGX [PMID 25483413, 28903495]; PIP [PMID 12388109, 22562489, 23896426, 25483413, 28904291]; PITHD1 [PMID 25483413, 28903495]; PKIA [PMID 25483413, 28903495]; PLG [PMID 19306086, 23896426]; PLGRKT [PMID 25483413, 28903495]; PLXNB2 [PMID 25483413, 28903495]; PNISR [PMID 25483413, 28903495]; POLB [PMID 12220667, 12388109, 16039939, 16841247, 20622253, 22666436 and 2 more]; POLDIP3 [PMID 25483413, 28903495]; PON1 [PMID 12388109, 19306086, 22562489, 23896426, 28904291]; POSTN [PMID 25483413, 28903495]; PPBP [PMID 12388109, 22562489, 23896426, 28904291]; PPP2R3C [PMID 25483413, 28903495]; PPP2R5C [PMID 25483413, 28903495]; PPP6C [PMID 25483413, 28903495]; PRDX1 [PMID 14534351, 19306086]; PREPL [PMID 25483413, 28903495]; PRKCD [PMID 23764342]; PRL [PMID 6197504, 23764342, 25483413, 32004626]; PRLR [PMID 6197504, 12915731, 19306086, 23764342]; PRMT9 [PMID 25483413, 28903495]; PSMA5 [PMID 25483413, 28903495]; PSMB7 [PMID 25483413, 28903495]; PSMD13 [PMID 25483413, 28903495].
SLC11A2 changes the state of PSPH [PMID 14534351, 19306086]; PTK2 [PMID 11933051, 12107073, 12388109, 15254339, 15966574, 16478757 and 36 more]; PTPMT1 [PMID 25483413, 28903495]; PTPRF [PMID 25483413, 28903495]; PTS [PMID 25483413, 28903495]; PUF60 [PMID 25483413, 28903495]; PZP [PMID 12388109, 19306086, 22562489, 23896426, 25483413, 28904291]; R3HDM2 [PMID 25483413, 28903495]; RAB1A [PMID 25483413, 28903495]; RAB30 [PMID 25483413, 28903495]; RAB3GAP1 [PMID 25483413, 28903495]; RAD23B [PMID 25483413, 28903495]; RALGDS [PMID 25483413, 28903495]; RALGPS1 [PMID 25483413, 28903495]; RAN [PMID 25483413, 28903495]; RAP1B [PMID 25483413, 28903495]; RBM12 [PMID 25483413, 28903495]; RBM26 [PMID 25483413, 28903495]; RBM5 [PMID 25483413, 28903495]; RBM6 [PMID 25483413, 28903495]; RFX3 [PMID 25483413, 28903495]; RLIG1 [PMID 25483413, 28903495]; RNF146 [PMID 25483413, 28903495]; RNF38 [PMID 25483413, 28903495]; RNMT [PMID 25483413, 28903495].
SLC11A2 changes the state of RPRD2 [PMID 25483413, 28903495]; RPS6KA2 [PMID 25483413, 28903495]; RPS6KL1 [PMID 25483413, 28903495]; RSPRY1 [PMID 25483413, 28903495]; RTN4 [PMID 25483413, 28903495]; RUFY1 [PMID 25483413, 28903495]; RUNX1T1 [PMID 25483413, 28903495]; S100A2 [PMID 17050004, 17239974, 19306086]; S100A7 [PMID 12388109, 19306086, 22562489, 23896426, 28904291]; S100A8 [PMID 17050004, 19306086]; S100A9 [PMID 17050004, 19306086, 23896426, 25483413]; S100B [PMID 25772431, 30076900]; SAP30BP [PMID 25483413, 28903495]; SAT2 [PMID 25483413, 28903495]; SBF1 [PMID 25483413, 28903495]; SCG3 [PMID 25483413, 28903495]; SDHC [PMID 25483413, 28903495]; SEC31A [PMID 25483413, 28903495]; SELENOP [PMID 12388109, 16451871, 19306086, 22562489, 23896426, 25483413 and 2 more]; SEMA6A [PMID 25483413, 28903495]; SEMG1 [PMID 16582407, 19306086]; SEMG2 [PMID 17253189, 19306086]; SERPINA1 [PMID 12388109, 19306086, 22562489, 23896426, 25483413, 28904291]; SERPINA3 [PMID 12388109, 19306086, 22562489, 23896426, 25483413, 28904291]; SERPINA4 [PMID 12388109, 19306086, 22562489, 23896426, 28904291].
SLC11A2 changes the state of SERPINA5 [PMID 12388109, 17253189, 19306086, 22562489, 23896426, 28904291]; SERPINA6 [PMID 19306086, 23896426]; SERPINB3 [PMID 23896426, 25483413]; SERPIND1 [PMID 12388109, 19306086, 22562489, 23896426, 28904291]; SERPINE1 [PMID 12388109, 22562489, 28904291, 33952801]; SERPING1 [PMID 12388109, 22562489, 23896426, 28904291]; SEZ6L [PMID 25483413, 28903495]; SFXN1 [PMID 25483413, 28903495]; SH3KBP1 [PMID 25483413, 28903495]; SHBG [PMID 19306086, 23896426]; SHC3 [PMID 25483413, 28903495]; SHKBP1 [PMID 25483413, 28903495]; SIVA1 [PMID 16683188, 19306086]; SKA2 [PMID 25483413, 28903495]; SLC15A1 [PMID 19306086, 21712612]; SLC1A2 [PMID 23764342, 34800614]; SLC22A4 [PMID 25490951, 25772431]; SLC39A7 [PMID 19306086, 22317921]; SLC40A1 [PMID 12220667, 12388109, 16039939, 16841247, 20655381, 22666436 and 2 more]; SLC5A1 [PMID 12388109, 19306086, 20073493, 22562489, 28904291]; SLC6A4 [PMID 12388109, 16272152, 22562489, 28904291]; SMIM7 [PMID 25483413, 28903495]; SMPD4 [PMID 25483413, 28903495]; SMR3B [PMID 23896426, 25483413]; SNAP25 [PMID 25483413, 28903495].
SLC11A2 changes the state of SNCA [PMID 23764342, 25416158]; SNRPA1 [PMID 25483413, 28903495]; SNW1 [PMID 25483413, 28903495]; SOD1 [PMID 12388109, 16440303, 16583143, 17888947, 19306086, 19325915 and 3 more]; SP1 [PMID 12388109, 15760895, 19306086, 20073493, 22562489, 24015267 and 1 more]; SPATS2L [PMID 25483413, 28903495]; SPTAN1 [PMID 25483413, 28903495]; SQSTM1 [PMID 25483413, 28903495]; SRC [PMID 12388109, 22562489, 28904291, 31468104]; SS18L1 [PMID 25483413, 28903495]; ST8SIA2 [PMID 25483413, 28903495]; STARD3NL [PMID 25483413, 28903495]; STAU2 [PMID 25483413, 28903495]; SYNE2 [PMID 25483413, 28903495]; TAB1 [PMID 16879102, 23764342]; TAC1 [PMID 25483413, 28903495]; TACC2 [PMID 25483413, 28903495]; TAF2 [PMID 25483413, 28903495]; TAGLN3 [PMID 25483413, 28903495]; TBC1D7 [PMID 25483413, 28903495]; TCF12 [PMID 25483413, 28903495]; TCP1 [PMID 25483413, 28903495]; TERF1 [PMID 25483413, 28903495]; TF [PMID 2039817, 8782865, 10798623, 11193083, 12220667, 12388109 and 25 more]; TIA1 [PMID 25483413, 28903495].
SLC11A2 changes the state of TM7SF3 [PMID 25483413, 28903495]; TM9SF3 [PMID 25483413, 28903495]; TMEM14A [PMID 25483413, 28903495]; TMEM263 [PMID 25483413, 28903495]; TMEM9B [PMID 25483413, 28903495]; TMOD2 [PMID 25483413, 28903495]; TNF [PMID 2107032, 8980878, 12388109, 19306086, 20105457, 20600710 and 8 more]; TNFAIP3 [PMID 19306086, 21035309]; TNFAIP6 [PMID 16768462, 23764342]; TNK2 [PMID 25483413, 28903495]; TP53 [PMID 10531375, 12388109, 16768444, 16909841, 17327663, 19306086 and 3 more]; TP73 [PMID 17170001, 19306086]; TPD52L2 [PMID 25483413, 28903495]; TPI1 [PMID 14534351, 19306086]; TRAF1 [PMID 19306086, 21035309]; TRAK2 [PMID 25483413, 28903495]; TRAPPC12 [PMID 25483413, 28903495]; TRIM16 [PMID 25483413, 28903495]; TSC2 [PMID 25483413, 28903495]; TSG101 [PMID 25483413, 28903495]; TSPAN5 [PMID 25483413, 28903495]; TTL [PMID 25483413, 28903495]; TTR [PMID 12388109, 17630783, 19306086, 22562489, 23896426, 28904291]; TUFM [PMID 14534351, 19306086]; TXN [PMID 18321861, 25772431].
SLC11A2 changes the state of U2AF1 [PMID 25483413, 28903495]; UBE2B [PMID 25483413, 28903495]; UBE2J2 [PMID 25483413, 28903495]; UBE2K [PMID 25483413, 28903495]; UBE2Q2 [PMID 25483413, 28903495]; UBE2R2 [PMID 25483413, 28903495]; UBE2V1 [PMID 25483413, 28903495]; UBFD1 [PMID 25483413, 28903495]; UPF3A [PMID 25483413, 28903495]; UQCRB [PMID 25483413, 28903495]; USP10 [PMID 25483413, 28903495]; USP12 [PMID 25483413, 28903495]; USP32 [PMID 25483413, 28903495]; VAV2 [PMID 25483413, 28903495]; VCAN [PMID 25483413, 28903495]; VEGFA [PMID 12388109, 16606632, 19306086, 21425301, 22562489, 25483413 and 2 more]; VTN [PMID 12388109, 19306086, 22562489, 23896426, 28904291]; WIPI2 [PMID 25483413, 28903495]; WNK1 [PMID 25483413, 28903495]; WRAP73 [PMID 25483413, 28903495]; XAF1 [PMID 12388109, 22562489, 28507149, 28904291]; XPA [PMID 10783332, 12388109, 15265038, 17512921, 19306086, 22562489 and 2 more]; YBX1 [PMID 25483413, 28903495]; YY1 [PMID 23764342, 34800614]; ZC3H7A [PMID 25483413, 28903495].
SLC11A2 changes the state of ZCCHC17 [PMID 25483413, 28903495]; ZFAND1 [PMID 25483413, 28903495]; ZFAND3 [PMID 25483413, 28903495]; ZFAND5 [PMID 25483413, 28903495]; ZFAND6 [PMID 25483413, 28903495]; ZFYVE27 [PMID 25483413, 28903495]; ZIM2 [PMID 25483413, 28903495]; ZMIZ1 [PMID 25483413, 28903495].
SLC11A2 controls production of FREE Fe [PMID 25483413]; Iron [PMID 25483413]; lead(0) [PMID 25483413].
SLC11A2 has its expression controlled by HAMP; IFNG; NOG [PMID 27188386]; PRKN; TNF.
SLC11A2 is affected by (+)-catechin [PMID 24763279]; 17beta-estradiol [PMID 19685012]; 2-methylcholine [PMID 21179406]; 2-palmitoylglycerol [PMID 37199045]; 4,7-diphenyl-1,10-phenanthroline 4',4''-disulfonic acid [PMID 20096349]; Arsenic [PMID 18414638]; Copper [PMID 12220667, 19685012, 26067577]; Delta(9)-tetrahydrocannabinol [PMID 16984886]; FREE Fe [PMID 11439223, 12393473, 15908475, 16648237, 17116743, 18815723 and 2 more]; Glucose [PMID 22666436]; Iron [PMID 11439223, 12393473, 15908475, 16648237, 17116743, 18815723 and 2 more]; L-ascorbic acid [PMID 18815723]; Manganese [PMID 16729984, 17175027, 18849539, 19782702, 20224926, 22736759 and 2 more]; Mercury [PMID 25772431]; N,N,N',N'-tetrakis(2-pyridylmethyl)ethylenediamine [PMID 19083439]; N-benzyloxycarbonyl-L-leucyl-L-leucyl-L-leucinal [PMID 20089134]; Resveratrol [PMID 23557933]; Selenium [PMID 19244175]; Vitamin E [PMID 19244175]; Yessotoxin [PMID 30679557]; Zinc deficiency [PMID 22736759]; alcohol [PMID 24025710]; antimycin A [PMID 33512557]; astragaloside IV [PMID 33285147]; azoxystrobin [PMID 33512557].
SLC11A2 is affected by benzo[a]pyrene [PMID 19770486, 20106945, 21632981, 27901495]; cadmium atom [PMID 11439223, 31390532, 32645461, 35212737, 35301059]; cobalt atom [PMID 22736759]; cobalt dichloride [PMID 19376846, 23814049]; copper(II) chloride [PMID 12220667]; copper(II) sulfate [PMID 19549813, 24815816]; crocidolite asbestos [PMID 16272461]; cyclosporin A [PMID 20106945, 21632981, 25562108]; deferiprone [PMID 33285147]; deguelin [PMID 33512557]; desferrioxamine B [PMID 23764342]; dioxygen [PMID 22666436]; dorsomorphin [PMID 27188386]; ebselen [PMID 16984886]; hydrogen peroxide [PMID 20096349]; iron(2+) sulfate (anhydrous) [PMID 10966897]; iron(III) nitrilotriacetate [PMID 11925462]; isobutanol [PMID 29432896]; isotretinoin [PMID 20436886]; lipopolysaccharide; manganese(II) chloride [PMID 17175027, 22465424, 25575534]; methapyrilene [PMID 28935588]; methylmercury chloride [PMID 28001369]; ochratoxin A [PMID 19287073, 22124623]; oxidonitrogen(1+) [PMID 12393473].
SLC11A2 is affected by ozone [PMID 24862973]; paracetamol [PMID 21420995]; picoxystrobin [PMID 33512557]; quercetin [PMID 21632981, 25058155]; rotenone [PMID 33512557]; succimer [PMID 26378955]; tert-butyl hydroperoxide [PMID 15336504]; torkinib [PMID 30679557]; trichostatin A [PMID 24935251]; tunicamycin [PMID 29453283]; urethane [PMID 28818685]; valproic acid [PMID 17292431, 23179753, 25979313, 26272509, 27188386]; zinc sulfate [PMID 19306086, 20096349]; zoledronic acid [PMID 24714768].
SLC11A2 is in a complex with B2M; HFE.